# ModE regulon

Organism: Azotobacter vinelandii AvOP
Source: RegPrecise 3
Regulator type: Transcription factor
Regulation mode: repressor (activator)
Size: 4 genes in 1 operons
Method: comparative genomics reconstruction; positions are relative to the first gene's start codon

Regulated operons:
- modE-modA-modB-modC. Sites: CGCTATATCATTTGCACTATAAAT at -164 (score 4.8); CTTTATATAAAACTGGATAAATAG at -46 (score 4.7). Genes: modE (Avin_50680): Molybdate-responsive transcriptional regulator ModE; modA (Avin_50670): Molybdate ABC transporter, substrate-binding protein; modB (Avin_50660): Molybdate ABC transporter, permease protein; modC (Avin_50650): Molybdate ABC transporter, ATP-binding protein.

Biological process: Molybdenum homeostasis
Effector: Molybdate
Regulator family: ModE
Regulator locus tag: Avin_50680
Regulog: ModE - Pseudomonadaceae
